MNXR196025: (E)-cinnamoyl-CoA:(R)-phenyllactate CoA-transferase

Reaction: (E)-cinnamate + (R)-3-phenyllactoyl-CoA = (E)-cinnamoyl-CoA + (R)-3-phenyllactate
Mass and charge balanced.
Compounds:
- (E)-cinnamate (MNXM1371727; chebi:15669), C9H7O2, charge -1, SMILES O=C([O-])/C=C/C1=CC=CC=C1
- (R)-3-phenyllactoyl-CoA (MNXM3766; chebi:57254), C30H40N7O18P3S, charge -4, SMILES CC(C)(COP(=O)([O-])OP(=O)([O-])OC[C@H]1O[C@@H](N2C=NC3=C2N=CN=C3N)[C@H](O)[C@@H]1OP(=O)([O-])[O-])[C@@H](O)C(=O)NCCC(=O)NCCSC(=O)[C@H](O)CC1=CC=CC=C1
- (E)-cinnamoyl-CoA (MNXM1372622; chebi:57252), C30H38N7O17P3S, charge -4, SMILES CC(C)(COP(=O)([O-])OP(=O)([O-])OC[C@H]1O[C@@H](N2C=NC3=C2N=CN=C3N)[C@H](O)[C@@H]1OP(=O)([O-])[O-])[C@@H](O)C(=O)NCCC(=O)NCCSC(=O)/C=C/C1=CC=CC=C1
- (R)-3-phenyllactate (MNXM726662; chebi:11009), C9H9O3, charge -1, SMILES O=C([O-])[C@H](O)CC1=CC=CC=C1
EC numbers: 2.8.3.17 (3-(aryl)acryloyl-CoA:(R)-3-(aryl)lactate CoA-transferase)

The same reaction in each source database:
- KEGG R07796 ((E)-cinnamoyl-CoA:(R)-phenyllactate CoA-transferase): (E)-Cinnamoyl-CoA + Phenyllactate <=> trans-Cinnamate + (R)-Phenyllactyl-CoA
- MetaCyc 2.8.3.17-RXN: (E)-cinnamoyl-CoA + (R)-3-(phenyl)lactate => trans-cinnamate + (R)-3-(phenyl)lactoyl-CoA
- Rhea 15601: (E)-cinnamoyl-CoA + (R)-3-phenyllactate = (R)-3-phenyllactoyl-CoA + (E)-cinnamate
- ModelSEED rxn17738 (cinnamoyl-CoA:phenyllactate CoA-transferase; (E)-cinnamoyl-CoA:(R)-phenyllactate CoA-transferase; 2.8.3.17-RXN.c; FldA): Cinnamoyl-CoA + (R)-phenyllactate = (E)-Cinnamate + (R)-Phenyllactyl-CoA
- ModelSEED rxn39862 ((E)-cinnamoyl-CoA:(R)-phenyllactate CoA-transferase): Cinnamoyl-CoA + PLCT = (E)-Cinnamate + (R)-Phenyllactyl-CoA
